Csde1 (MGI:MGI:92356)
Organism: Mus musculus
Type: Gene Ontology causal activity model

Other statements:
- Csde1 (located in mitochondrial inner membrane) [high throughput direct assay: PMID 12865426]